# Cytochrome b (gene CYTB, UniProt Q45LZ6, BMDBP01446)

Organism: Bos taurus
Type: enzyme
General function: Energy production and conversion
Specific function: Component of the ubiquinol-cytochrome c reductase complex (complex III or cytochrome b-c1 complex) that is part of the mitochondrial respiratory chain. The b-c1 complex mediates electron transfer from ubiquinol to cytochrome c. Contributes to the generation of a proton gradient across the mitochondrial membrane that is then used for ATP synthesis.

## Associated metabolites
Heme